Data on one enzyme class from the literature (BRENDA)

Fujimura-Kamada, K.; Nouvet, F.J.; Michaelis, S. A novel membrane-associated metalloprotease, Ste24p, is required for the first step of NH2-terminal processing of the yeast a-factor precursor (1997), J. Cell Biol., 136, 271-285.
Organisms: Saccharomyces cerevisiae
Natural substrates and products: a-factor + H2O -> fragments of a-factor (Ste24 is required for the first of the two N-terminal processing steps of mating pheromone a-factor)
Substrates and products: a-factor + H2O -> fragments of a-factor (mating pheromone a-factor)
Metals and ions: Zn-metalloprotease consensus motif HEXXH
Localisation: integral to membrane (hydropathy analysis predicts multiple membrane spanning segments)
Variants: E298A (ability to complement the mating-defective phenotype of ste24-1 is lost); E298D (ability to complement the mating-defective phenotype of ste24-1 is lost); H297A (ability to complement the mating-defective phenotype of ste24-1 is lost)
Subunits: x * 52300, deduced from nucleotide sequence
Molecular weight: 52300 Da (x * 52300, deduced from nucleotide sequence)
Cloning: complementation of a ste24 mutant

Tam, A.; Nouvet, F.J.; Fujimura-Kamada, K.; Slunt, H.; Sisodia, S.S.; Michaelis, S. Dual roles for Ste24p in yeast a-factor maturation: NH2-terminal proteolysis and COOH-terminal CAAX processing (1998), J. Cell Biol., 142, 635-649.
Organisms: Homo sapiens, Saccharomyces cerevisiae
Natural substrates and products: a-factor + H2O -> fragments of a-factor (Ste24 participates in both N- and C-terminal processing steps of a-factor) [Saccharomyces cerevisiae]
Substrates and products: a-factor + H2O -> fragments of a-factor (complements yeast ste24DELTA mutant) [Homo sapiens]; a-factor + H2O -> fragments of a-factor (Ste24 participates in both N- and C-terminal processing steps of a-factor) [Homo sapiens]
Metals and ions: Ste24 has a characteristic zinc metalloprotease motif, HEXXH [Homo sapiens]
Cloning: expression of Ste24 in Sacchromyces cerevisiae ste24DELTA mutant [Homo sapiens]

Schmidt, W.K.; Tam, A.; Fujimura-Kamada, K.; Michaelis, S. Endoplasmic reticulum membrane localization of Rce1p and Ste24p, yeast proteases involved in carboxyl-terminal CAAX protein processing and amino-terminal a-factor cleavage (1998), Proc. Natl. Acad. Sci. USA, 95, 11175-11180.
Organisms: Saccharomyces cerevisiae
Localisation: endoplasmic reticulum; integral to membrane

Schmidt, W.K.; Tam, A.; Michaelis, S. Reconstitution of the Ste24p-dependent N-terminal proteolytic step in yeast a-factor biogenesis (2000), J. Biol. Chem., 275, 6227-6233.
Organisms: Homo sapiens, Saccharomyces cerevisiae
Substrates and products: a-factor + H2O -> fragments of a-factor (complements yeast ste24DELTA mutant) [Homo sapiens]; a-factor + H2O -> fragments of a-factor (Ste24 participates in both N- and C-terminal processing steps of a-factor) [Homo sapiens, Saccharomyces cerevisiae]; a-factor + H2O -> fragments of a-factor (mutant a-factor, containing a A8G point mutation is not cleaved suggesting that Ste24 N-terminal protease activity is highly discriminating) [Saccharomyces cerevisiae]
Metals and ions: C-terminal proteolytic activity of Ste24 requires metall ions [Saccharomyces cerevisiae]; Zn2+ (the in vitro N-terminal proteolysis of a-factor requires Zn2+ as metal cofactor, inhibition at higher Zn2+ concentrations e.g. 2 mM) [Saccharomyces cerevisiae]
Inhibitors (-): o-phenanthroline [Saccharomyces cerevisiae]
Localisation: endoplasmic reticulum [Saccharomyces cerevisiae]; integral to membrane [Saccharomyces cerevisiae]

Tam, A.; Schmidt, W.K.; Michaelis, S. The multispanning membrane protein Ste24p catalyzes CAAX proteolysis and NH2-terminal processing of the yeast a-factor precursor (2001), J. Biol. Chem., 276, 46798-46806.
Organisms: Saccharomyces cerevisiae
Substrates and products: YIIKGVFWDPA(farnesyl)CVIA + H2O -> YIIKGVFWDPA(farnesyl)C + Val-Ile-Ala (farnesylated 15-mer peptide containing the mature a-factor sequence and the native a-factor CAAX motif)
Metals and ions: Co2+ (restores Ste24 CAAX proteolytic activity after 1,10-phenanthroline treatment, reactivation with 0.25 mM Co2+ is 25% of that seen with 0.25 mM Zn2+); Zn2+
Inhibitors (-): o-phenanthroline (inhibition of recombinant Ste24 CAAX proteolytic activity)
Localisation: integral to membrane (Ste24 has a lumenal N-terminus and a cytosolic C-terminus indicativ of an odd number of transmembrane spans, hydropathy analysis suggests 7 membrane spans)
Purification: recombinant His-tagged Ste24, nickel chelate chromatography

Bracha, K.; Lavy, M.; Yalovsky, S. The Arabidopsis AtSTE24 is a CAAX protease with broad substrate specificity (2002), J. Biol. Chem., 277, 29856-29864.
Organisms: Arabidopsis thaliana, Homo sapiens, Saccharomyces cerevisiae
Substrates and products: a-factor + H2O -> fragments of a-factor [Arabidopsis thaliana]; CaM53 + H2O -> fragments of CaM53 (CaM53 is a prenylated C2+-calmodulin from petunia) [Arabidopsis thaliana]; RACU88402 + H2O -> fragments of RACU88402 (RACU88402 is a Rac-like GTPase) [Arabidopsis thaliana]
Metals and ions: zinc metalloprotease motif HEXXH [Arabidopsis thaliana]
Localisation: endoplasmic reticulum [Arabidopsis thaliana]; integral to membrane (hydropathy blot analysis suggests 7 membrane-spanning domains) [Arabidopsis thaliana]
Source tissue: flower [Arabidopsis thaliana]; leaf [Arabidopsis thaliana]; stem [Arabidopsis thaliana]
Subunits: x * 48455, deduced from nucleotide sequence [Arabidopsis thaliana]
Molecular weight: 48455 Da (x * 48455, deduced from nucleotide sequence) [Arabidopsis thaliana]
Cloning: expression of AtSte24 in Sacchromyces cerevisiae ste24DELTA mutant [Arabidopsis thaliana]

Boyartchuk, V.L.; Rine, J. Roles pf prenyl protein proteases in maturation of Saccharomyces cerevisiae (1998), Genetics, 150, 95-1001.
Organisms: Saccharomyces cerevisiae
Natural substrates and products: a-factor-CaaX + H2O -> a-factor-C + aaX (endoproteolytic cleavage of a C-terminal tripeptide of prenylated proteins with a CaaX motif)
Substrates and products: a-factor-CaaX + H2O -> a-factor-C + aaX (endoproteolytic cleavage of a C-terminal tripeptide of prenylated proteins with a CAAX motif, enzyme may also play a role in amino-terminal proteolytic processing of a-factor)

Leung, G.K.; Schmidt, W.K.; Bergo, M.O.; Gavino, B.; Wong, D.H.; Tam, A.; Ashby, M.N.; Michaelis, S.; Young, S.G. Biochemical studies of Zmpste24-deficient mice (2001), J. Biol. Chem., 276, 29051-29058.
Organisms: Mus musculus
Substrates and products: YIIKGVFWDPA[farnesyl-C]AMQ + H2O -> YIIKGVFWDPA[farnesyl-C] + AMQ; YIIKGVFWDPA[farnesyl-C]VIA + H2O -> YIIKGVFWDPA[farnesyl-C] + VIA
Localisation: membrane
Cloning: cloning of cDNA

Trueblood, C.E.; Boyartchuk, V.L.; Picologlou, E.A.; Rozema, D.; Poulter, C.D.; Rine, J. The CaaX proteases, Afc1p and Rce1p, have overlapping but distinct substrate specificities (2000), Mol. Cell. Biol., 20, 4381-4392.
Organisms: Saccharomyces cerevisiae
Natural substrates and products: a-factor-CaaX + H2O -> a-factor + aaX (removal of the last three amino acids of carboxyl-terminal sequence motif CaaX, enzyme proteolyzes a-factor with A,V, L, I, C or M at the a1 position, V, L, I, C or M at the a2 position or any amino acid at the X position)
Substrates and products: a-factor-CaaX + H2O -> a-factor + aaX (removal of the last three amino acids of carboxyl-terminal sequence motif CaaX, enzyme proteolyzes a-factor with A, V, L, I, C or M at the a1 position, V, L, I, C or M at the a2 position or any amino acid at the X position)

Boyartchuk.V.L.; Ashby, M.N.; Rine, J. Modulation of Ras and a-factor function by carboxyl-terminal proteolysis (1997), Science, 275, 1796-1800.
Organisms: Saccharomyces cerevisiae
Natural substrates and products: a-factor-CaaX + H2O -> a-factor-C + aaX (product: endoproteolytic cleavage of a C-terminal tripeptide of prenylated proteins with a CaaX motif)
Metals and ions: Zn2+ (probably Zn2+-dependent metalloprotease)
Localisation: integral to membrane

Pei, J.; Grishin, N.V. Type II CAAX prenyl endopeptidases belong to a novel superfamily of putative membrane-bound metalloproteases (2001), Trends Biochem. Sci., 26, 275-277.
Organisms: Saccharomyces cerevisiae
Metals and ions: Zn2+ Zn-dependent protease

Corrigan, D.P.; Kuszczak, D.; Rusinol, A.E.; Thewke, D.P.; Hrycyna, C.A.; Michaelis, S.; Sinensky, M.S. Prelamin A endoproteolytic processing in vitro by recombinant Zmpste24 (2005), Biochem. J., 387, 129-138.
Organisms: Homo sapiens
Substrates and products: a-factor + H2O -> ? (the enzyme has CAAX endopeptidase activity towards a-factor substrate); N-(Ac)-Cys-(farnesyl)-Ser-Ile-Met + H2O -> ? (the enzyme can process the prelaminA-specific CAAX sequence); prelamin A + H2O -> lamin A (cleavage is dependent on processing at the CAAX-box)
Metals and ions: Zn2+ (Zn2+-dependent active site)
Inhibitors (-): 1,10-phenanthroline (Zn2+ chelator); lovastatin (abolishes the conversion of prelamin A into lamin A)
Localisation: endoplasmic reticulum; membrane; nuclear envelope
Variants: L647R (prelaminaAct mutant, cannot be cleaved by Zmpste24)
Molecular weight: 54000 Da (SDS-PAGE or immunoblot analyis)
Cloning: expressed in Sf-21 insect cells; expression in CHO-K1 cells; Zmpste24, fused N-terminally to a His6 tag, cloned into the (5')-NheI-(3')-BamHI site of the pcDNA3.1 construct using reverse transcriptase-PCR on HeLa RNA, when cloned into pBacpak8
Purification: Ni-bead-purified

Moulson, C.L.; Go, G.; Gardner, J.M.; van der Wal, A.C.; Smitt, J.H.; van Hagen, J.M.; Miner, J.H. Homozygous and compound heterozygous mutations in ZMPSTE24 cause the laminopathy restrictive dermopathy (2005), J. Invest. Dermatol., 125, 913-919.
Organisms: Homo sapiens
Source tissue: blood; skin fibroblast
Application: medicine (restrictive dermopathy is an autosomal recessive laminopathy caused by inactivating Zmpste24 mutations that result in defective processing and nuclear accumulation of prelamin A)

Varela, I.; Cadinanos, J.; Pendas, A.M.; Gutierrez-Fernandez, A.; Folgueras, A.R.; Sanchez, L.M.; Zhou, Z.; Rodriguez, F.J.; Stewart, C.L.; Vega, J.A.; Tryggvason, K.; Freije, J.M.; Lopez-Otin, C. Accelerated ageing in mice deficient in Zmpste24 protease is linked to p53 signalling activation (2005), Nature, 437, 564-568.
Organisms: Mus musculus
Source tissue: fibroblast; heart; kidney; liver
Variants: Zmste24-deficient mice, Zmpste24 deficiency elicits a stress signaling pathway that is evidenced by a marked upregulation of p53 target genes, accompanied by a senescence phenotype at the cellular level and accelerated ageing at the organismal level
Application: medicine (existence of a checkpoint response activated by the nuclear abnormalities caused by prelamin A accumulation, hyperactivation of the tumour suppressor p53 may cause accelerated ageing)

Porter, S.B.; Hildebrandt, E.R.; Breevoort, S.R.; Mokry, D.Z.; Dore, T.M.; Schmidt, W.K. Inhibition of the CaaX proteases Rce1p and Ste24p by peptidyl (acyloxy)methyl ketones (2007), Biochim. Biophys. Acta, 1773, 853-862.
Organisms: Arabidopsis thaliana, Homo sapiens, Saccharomyces cerevisiae
Inhibitors (-): benzyloxycarbonyl-Phe-Ala-2,4,6-trimethylbenzoyloxymethyl ketone (0.25 mM, 21% inhibition, inhibition is not reversible) [Arabidopsis thaliana]; benzyloxycarbonyl-Phe-Ala-2,4,6-trimethylbenzoyloxymethyl ketone (0.25 mM, 41% inhibition, inhibition is not reversible) [Homo sapiens]; benzyloxycarbonyl-Phe-Ala-2,4,6-trimethylbenzoyloxymethyl ketone (0.25 mM, 22% inhibition, inhibition is not reversible) [Saccharomyces cerevisiae]; benzyloxycarbonyl-Phe-Lys-2,4,6-trimethylbenzoyloxymethyl ketone (0.25 mM, 76% inhibition, inhibition is not reversible) [Arabidopsis thaliana, Saccharomyces cerevisiae]; benzyloxycarbonyl-Phe-Lys-2,4,6-trimethylbenzoyloxymethyl ketone (0.25 mM, 68% inhibition, inhibition is not reversible) [Homo sapiens]

Coffinier, C.; Hudson, S.E.; Farber, E.A.; Chang, S.Y.; Hrycyna, C.A.; Young, S.G.; Fong, L.G. HIV protease inhibitors block the zinc metalloproteinase ZMPSTE24 and lead to an accumulation of prelamin A in cells (2007), Proc. Natl. Acad. Sci. USA, 104, 13432-13437.
Organisms: Mus musculus
Inhibitors (-): lopinavir (HIV protease inhibitors inhibit ZMPSTE24, leading to an accumulation of farnesyl-prelamin A. The inhibition of ZMPSTE24 by HIV protease inhibitors could play a role in the side effects of these drugs); tipranavir (HIV protease inhibitors inhibit ZMPSTE24, leading to an accumulation of farnesyl-prelamin A. The inhibition of ZMPSTE24 by HIV protease inhibitors could play a role in the side effects of these drugs)
IC50: 0.0012 mM for tipranavir; 0.0184 mM for lopinavir

Smigiel, R.; Jakubiak, A.; Esteves-Vieira, V.; Szela, K.; Halon, A.; Jurek, T.; Levy, N.; De Sandre-Giovannoli, A. Novel frameshifting mutations of the ZMPSTE24 gene in two siblings affected with restrictive dermopathy and review of the mutations described in the literature (2010), Am. J. Med. Genet. A, 152A, 447-452.
Organisms: Homo sapiens
Variants: identification of compound heterozygous frameshifting mutations in exon 1, c.50delA, and exon 5, c.584_585delAT of the ZMPSTE24 gene in two brothers affected with restrictive dermopathy, who died in the neonatal period. Both deletions are frameshifting and are predicted to cause the appearance of premature termination codons
Application: medicine (identification of compound heterozygous frameshifting mutations in exon 1, c.50delA, and exon 5, c.584_585delAT of the ZMPSTE24 gene in two brothers affected with restrictive dermopathy, who died in the neonatal period. Both deletions are frameshifting and are predicted to cause the appearance of premature termination codons)

Rivas, D.; Li, W.; Akter, R.; Henderson, J.E.; Duque, G. Accelerated features of age-related bone loss in zmpste24 metalloproteinase-deficient mice (2009), J. Gerontol. A Biol. Sci. Med. Sci., 64, 1015-1024.
Organisms: Mus musculus
Function: malfunction (defective prelamin A processing induces accelerated features of age-related bone loss including lower osteoblast and osteocyte numbers and higher levels of marrow adipogenesis); physiological function (Zmpste24-null progeroid mice exhibit nuclear lamina defects and accumulate unprocessed prelamin A. Defective prelamin A processing induces accelerated features of age-related bone loss including lower osteoblast and osteocyte numbers and higher levels of marrow adipogenesis. There is a significant loss in trabecular and cortical bone between the Zmpste24 -/- mice compared with the wild-type controls. At 3 months of age, Zmpste24 -/- mice show a significant decrease in bone volume/tissue volume, trabecular thickness, and trabecular number compared with their wild-type littermates)

Goulbourne, C.N.; Vaux, D.J. HIV protease inhibitors inhibit FACE1/ZMPSTE24: a mechanism for acquired lipodystrophy in patients on highly active antiretroviral therapy? (2010), Biochem. Soc. Trans., 38, 292-296.
Organisms: Homo sapiens
Substrates and products: prelamin A + H2O -> ? (the enzyme removes the farnesylated tail of prelamin A)
Inhibitors (-): HIV protease inhibitors inhibit ZMPSTE24

Ahmad, Z.; Phadke, S.R.; Arch, E.; Glass, J.; Agarwal, A.K.; Garg, A. Homozygous null mutations in ZMPSTE24 in restrictive dermopathy: evidence of genetic heterogeneity (2012), Clin. Genet., 81, 158-164.
Organisms: Homo sapiens
Variants: L362F (the mutation is associated with restrictive dermopathy); neonates with restrictive dermopathy have homozygous or compound heterozygous null mutations in the ZMPSTE24 gene; W302X (the mutation is associated with restrictive dermopathy)

Barrowman, J.; Hamblet, C.; Kane, M.; Michaelis, S. Requirements for efficient proteolytic cleavage of prelamin A by ZMPSTE24 (2012), PLoS ONE, 7, e32120.
Organisms: Homo sapiens
Substrates and products: prelamin A + H2O -> lamin A + ? (product: enzyme cleaves the prenylated and carboxylmethylated 15-amino acid tail from the C-terminus of prelamin A to yield mature lamin. Mutations in the lamin A gene that eliminate the ZMPSTE24 cleavage site lead to the premature aging disease Hutchinson-Gilford Progeria Syndrome); prelamin A + H2O -> lamin A + ? (the C-terminal 41 amino acids of prelamin A contain sufficient context to allow cleavage of the tail by ZMPSTE24. Mutations in amino acids immediately surrounding the cleavage site (between Y646 and L647) interfere with efficient cleavage of the prelamin A tail, e,g R644C, L648A and N650A, in addition to L647R. 9 of the 15 residues within the cleaved tail that lie immediately upstream of the CAAX motif are not critical for ZMPSTE24-mediated cleavage, duplication of the same 9 amino acids impairs the ability of ZMPSTE24 to cleave prelamin A)
Specific activity: 173 µmol/min/mg (wild-type, pH 7.5, 30°C)
Variants: H335A (0.4% of wild-type activity); L362F (1.3% of wild-type activity); L438F (1.0% of wild-type activity); L94P (2.8% of wild-type activity); N265S (4.3% of wild-type activity); P248L (4.6% of wild-type activity); T159/L209del (no residual activity); W340R (13.7% of wild-type activity); W450X (0.3% of wild-type activity)
Application: medicine (mutations in the ZMPSTE24 gene lead to incomplete maturation of prelamin A and as a consequence to the premature aging disease Hutchinson-Gilford Progeria Syndrome. In general, the residual activity of ZMPSTE24 patient alleles correlates with disease severity. Complete loss-of-function alleles are associated with restrictive dermopathy, whereas retention of partial, measureable activity results in mandibuloacral dysplasia type B or severe progeria)

Spear, E.D.; Hsu, E.T.; Nie, L.; Carpenter, E.P.; Hrycyna, C.A.; Michaelis, S. ZMPSTE24 missense mutations that cause progeroid diseases decrease prelamin A cleavage activity and/or protein stability (2018), Dis. Model. Mech., 11, dmm033670 .
Organisms: Homo sapiens
Natural substrates and products: a-factor + H2O -> ?; prelamin A + H2O -> lamin A + ?
Substrates and products: the enzyme does not cleave mutant prelamin A (L647R)
Metals and ions: Zn2+ (contains zinc)
Function: malfunction (enzyme mutations cause the premature aging disease Hutchinson-Gilford progeria syndrome, and the related progeroid disorders mandibuloacral dysplasia type B and restrictive dermopathy); metabolism (the enzyme is crucial for the final step in the biogenesis of the nuclear scaffold protein lamin A)
Variants: H335A (the mutant shows 1.5% of wild type activity); H339A (the mutant shows 1.9% of wild type activity); L425P (the mutation is associated with mandibuloacral dysplasia type B and reduced prelamin A cleavage ability (41.9% of wild type activity)); L438F (the mutation is associated with metabolic syndrome and non-alcoholic fatty liver disease and reduced prelamin A cleavage ability (52.7% of wild type activity)); L462R (the mutation is associated with restrictive dermopathy and reduced prelamin A cleavage ability (6.5% of wild type activity)); L94P (the mutation with is associated with mandibuloacral dysplasia type B and reduced prelamin A cleavage ability (11.3% of wild type activity)); N265S (the mutant shows 26.2% of wild type activity); N265S/L362F (the mutations are associated with Hutchinson-Gilford progeria syndrome and reduced prelamin A cleavage ability); N265S/Y70S (the mutations are associated with mandibuloacral dysplasia type B and reduced prelamin A cleavage ability); P248L (the mutant shows 20.5% of wild type activity); P248L/Q41X (the mutations are associated with mandibuloacral dysplasia type B and reduced prelamin A cleavage ability); P248L/W450X (the mutations are associated with mandibuloacral dysplasia type B and reduced prelamin A cleavage ability); W340R (the mutant shows 41.7% of wild type activity); W340R/L362F (the mutations are associated with mandibuloacral dysplasia type B and reduced prelamin A cleavage ability); Y399C (the mutation is associated with mandibuloacral dysplasia type B and reduced prelamin A cleavage ability(25.8% of wild type activity))

Enzyme: EC 3.4.24.84: Ste24 endopeptidase.
Tam 1998, Names used: Afc1 (a-factor converting enzyme) [Saccharomyces cerevisiae]
Bracha 2002, Protein: FACE1 (Q8RX88) [Arabidopsis thaliana]; ZMPSTE24 (O75844) [Homo sapiens]; STE24 (P47154) [Saccharomyces cerevisiae]
Bracha 2002, Names used: AtSte24 [Arabidopsis thaliana]
Boyartchuk 1998, Names used: Afc1p
Leung 2001, Protein: Zmpste24 (Q80W54)
Leung 2001, Names used: Zmpste24
Trueblood 2000, Names used: Afc1p
Boyartchuk.V.L.; Ashby 1997, Protein: STE24 (P47154)
Boyartchuk.V.L.; Ashby 1997, Names used: Afc1 (a-factor converting enzyme)
Pei 2001, Names used: a-factor converting enzyme; Afc1
Corrigan 2005, Names used: Zmpste24
Moulson 2005, Names used: FACE-1; Zmpste24
Varela 2005, Names used: FACE-1; Zmpste24
Porter 2007, Names used: At Ste24p [Arabidopsis thaliana]; Hs Ste24p [Homo sapiens]; Sc Ste24p [Saccharomyces cerevisiae]
Coffinier 2007, Protein: recombinantly expressed in yeast
Coffinier 2007, Names used: Zmpste24
Goulbourne 2010, Protein: ZMPSTE24 (O75844)
Goulbourne 2010, Names used: Zmpste24
Ahmad 2012, Protein: ZMPSTE24 (O75844)
Ahmad 2012, Names used: Zmpste24
Barrowman 2012, Protein: ZMPSTE24 (O75844)
Barrowman 2012, Names used: CAAX prenyl protease 1 homolog; Zmpste24
Spear 2018, Protein: ZMPSTE24 (O75844)
Spear 2018, Names used: Zmpste24